References for The TMEM117 (TMEM117) Family (TC 9.B.366)
========================================================

Tamaki, T., K. Kamatsuka, T. Sato, S. Morooka, K. Otsuka, M. Hattori, and T. Sugiyama. (2017). A novel transmembrane protein defines the endoplasmic reticulum stress-induced cell death pathway. Biochem. Biophys. Res. Commun. 486: 149-155.
Tao, L., X.Y. He, L.X. Pan, J.W. Wang, S.Q. Gan, and M.X. Chu. (2020). Genome-wide association study of body weight and conformation traits in neonatal sheep. Anim Genet. [Epub: Ahead of Print]